Organism: Pongo pygmaeus
Specific function: Mediates B-cell B-cell interactions. May be involved in the localization of B-cells in lymphoid tissues. Binds sialylated glycoproteins; one of which is CD45. Preferentially binds to alpha-2,6-linked sialic acid (By similarity). Upon ligand-induced tyrosine phosphorylation in the immune response seems to be involved in regulation of B-cell antigen receptor signaling. Plays a role in positive regulation through interaction with Src family tyrosine kinases and may also act as an inhibitory receptor by recruiting cytoplasmic phosphatases via their SH2 domains that block signal transduction through dephosphorylation of signaling cascade key molecules.
Domains: C2-set_2 (PF08205)

Gene Ontology
Biological process: cell adhesion
Cellular component: plasma membrane
Molecular function: carbohydrate binding

References
PMID 10722703

Protein: B-cell receptor CD22 (gene CD22, UniProt Q9N1E3, HMDBP14333); also called Sialic acid-binding Ig-like lectin 2, Siglec-2